Erythrulose 1-phosphate (cpd02148) in ModelSEED biochemistry

formula C4H7O7P, charge -2, mass 199.0; SMILES O=C(COP(=O)([O-])[O-])[C@@H](O)CO; InChIKey TZCZUVPSFJZERP-VKHMYHEASA-L

Synonyms: (3S)-3,4-dihydroxy-2-oxobutyl phosphate; 2-dehydro-L-erythrose 1-phosphate; ERYTHRULOSE-1P; L-erythrulose 1-phosphate; L-erythrulose 1-phosphate dianion; L-glycero-2-tetrulose 1-phosphate; erythrulose-1-P; erythrulose-1-phosphate

KEGG C03394; MetaCyc CPD-19136, ERYTHRULOSE-1P; ChEBI 58002

Formed in:
- ATP + L-Erythrulose <=> ADP + H+ + Erythrulose 1-phosphate (rxn40897, EC 2.7.1.209)
- (3R)-3,4-dihydroxy-1-(phosphonatooxy)butan-2-one <=> Erythrulose 1-phosphate (rxn42989, EC 5.1.3.38)
- H+ + 3-oxoisoapionate 4-phosphate <=> CO2 + Erythrulose 1-phosphate (rxn54213)
Consumed in:
- Erythrulose 1-phosphate <=> Formaldehyde + Glycerone-phosphate (rxn00746, EC 4.1.2.2)
- Erythrulose 1-phosphate <=> D-Erythrulose 4-phosphate (rxn45386, EC 5.3.1.33)